Methanogenesis from methylated amine in Methanosarcina mazei (strain ATCC BAA-159 / DSM 3647 / Goe1 / Go1 / JCM 11833 / OCM 88) (Methanosarcina frisia)

Class: One-carbon metabolism

Member: Methylcobamide:CoM methyltransferase MtbA, gene mtbA (MM_1439), UniProt P58984, EC 2.1.1.247
  methyl-Co(III)-[methylamine-specific corrinoid protein] + coenzyme M = Co(I)-[methylamine-specific corrinoid protein] + methyl-coenzyme M + H(+) [RHEA:18773]
  Cofactors: Zn(2+)
  Function: Methyltransferase involved in methanogenesis from methylamines methanol pathway. Catalyzes the transfer of the methyl group from the methylated corrinoid protein MtmC (MtmC1 or MtmC2) to coenzyme M, forming the substrate for coenzyme-B sulfoethylthiotransferase.
